Complex: STEAP1-STEAP2 complex
Organism: Mammalia
Source: CORUM 5.0

Subunits:
1. STEAP1
2. STEAP2